# lipopolysaccharide core heptosyl transferase III (Lipopolysaccharide core heptosyltransferase rfaQ, rfaQ, UniProt P25742)

Organism: Escherichia coli K-12
EC: 2.-.-.-

## Function
Involved in transferase activity, transferring glycosyl groups. Catalyzes heptose transfer to the lipopolysaccharide core. It transfers a heptose, called heptose(III), to the heptose(II) of the inner core.

## Reactions catalysed
glucosyl-(heptosyl)2-Kdo2-lipid A-phosphate + ADP-L-glycero-β-D-manno-heptose => Adenosine diphosphate + Hydrogen Ion + glucosyl-(heptosyl)3-Kdo2-lipid A-phosphate